Reaction: H+ + NADPH + Hydrindantin <-> Unknown + NADP+ (SABIO-RK)

Bos taurus: prostaglandin-F synthase (EC 1.1.1.188), AKR1C3 (P52897). Source: Purification and characterization of prostaglandin F synthase from bovine liver (PMID 1605628).
  Hydrindantin + NADPH + H+ => NADP+ + Unknown; tissue liver; rate law Michaelis-Menten; pH 6.5, 37 °C; Vmax 2.783e-06 mol s^-1 g^-1, concentration(NADPH) 0.0005 M, concentration(Hydrindantin) 0 to 0.0001 M, Km(Hydrindantin) 3.1e-06 M
  Hydrindantin + H+ + NADPH => NADP+ + Unknown; tissue liver; rate law Michaelis-Menten; pH 6.5, 37 °C; Km(NADPH) 5.7e-06 M, Vmax 4.533e-06 mol s^-1 g^-1, concentration(Hydrindantin) 0.0001 M
Bos taurus: prostaglandin-F synthase (EC 1.1.1.188), AKR1C3 (P52897). Source: Enzymatic formation of prostaglandin F2 alpha from prostaglandin H2 and D2. Purification and properties of prostaglandin F synthetase from bovine lung (PMID 3858278).
  Hydrindantin + NADPH => NADP+ + Unknown; tissue lung; pH 6.5, 37 °C; concentration(Hydrindantin) 0 to 0.0001 M, Km(Hydrindantin) 1.8e-05 M, concentration(NADP+) 8e-05 M